Organism: Dictyoglomus turgidum (strain DSM 6724 / Z-1310)

Sub-pathway: 7,8-dihydroneopterin triphosphate from GTP
Step 1 of 1: GTP cyclohydrolase FolE2, gene folE2 (Dtur_0615), UniProt B8DZH0, EC 3.5.4.16
  GTP + H2O = 7,8-dihydroneopterin 3'-triphosphate + formate + H(+) [RHEA:17473]
  Evidence for the pathway: by sequence model

Pathway: 7,8-dihydroneopterin triphosphate biosynthesis (cofactor biosynthesis) in Dictyoglomus turgidum (strain DSM 6724 / Z-1310).
